Organism: Mus musculus
Source: MitoCarta3.0 (Rath et al. 2021, PMID:33174596)

Members (3):
- Chchd4 (coiled-coil-helix-coiled-coil-helix domain containing 4): (intermembrane space)
- Gfer (growth factor, augmenter of liver regeneration): (intermembrane space)
- Aifm1 (apoptosis-inducing factor, mitochondrion-associated 1): (inner membrane)

Mitochondrial pathway: MIA40
Parent terms: is a Protein import and sorting
